FRS2 (fibroblast growth factor receptor substrate 2)
Signalling relations curated in SPIKE. Organism: Homo sapiens.

- Upstream: MAPK1 inhibits (-) FRS2 by phosphorylation [Wu 2003, PMID 12974390]
- Interacts with: RET (IP) [PMID 16189514]; PTPN11 (IP) [PMID 12974390, 16189514]; XRCC6 (Y2H) [PMID 16169070]; GRB2 (IP) [PMID 12974390, 16189514]; HEATR6 [PMID 16192269]; FGFR1 (IP) [PMID 16189514]; EGFR [PMID 12974390]; UBE2V2 (Y2H) [PMID 19549727]